flavin reductase (NADH) subunit 2
KEGG ortholog K22394
Symbol: nfr2
EC: 1.5.1.36

## Reactions catalysed
Reduced FMN + NAD+ <=> FMN + NADH + H+ (R05705)
FADH2 + NAD+ <=> FAD + NADH + H+ (R09748)
Reduced riboflavin + NAD+ <=> Riboflavin + NADH + H+ (R09750)

## Pathways
Riboflavin metabolism (map00740)
Metabolic pathways (map01100)

## Functional classification
Enzymes > 1. Oxidoreductases > 1.5  Acting on the CH-NH group of donors > 1.5.1  With NAD+ or NADP+ as acceptor > 1.5.1.36  flavin reductase (NADH)

## Cross-references
COG: COG0431
GO: 0036382

## References
Hertzberger R et al. H(2)O(2) production in species of the Lactobacillus acidophilus group: a central role for a novel NADH-dependent flavin reductase. Appl Environ Microbiol 80:2229-39 (2014) PMID:24487531
